Protein: Ppp2r5b (protein phosphatase 2, regulatory subunit B', beta)
Organism: Mus musculus
Source: PhosphoSitePlus regulatory sites
Protein type: Motility/polarity/chemotaxis; Protein phosphatase, regulatory subunit
UniProt: Q6PD28

Modified sites with a known effect (6):
- S32 phosphorylation: PDKVDGFsRRSLRRA | function: molecular association, regulation; phosphorylation | protein binding: PPP2CA (induced); PPP2R5B (induced) | note: PPP2R2R5B phosphorylation by CLK2 is required for the PPP2CA-AKT complex;   induces AKT dephosphorylation | PMID 21329884
- S35 phosphorylation: VDGFSRRsLRRARPR | function: molecular association, regulation; phosphorylation | protein binding: PPP2CA (induced); PPP2R5B (induced) | note: PPP2R2R5B phosphorylation by CLK2 is required for the PPP2CA-AKT complex;   induces AKT dephosphorylation | PMID 21329884
- S44 phosphorylation: RRARPRRsHSSSQFR | function: molecular association, regulation; phosphorylation | protein binding: PPP2CA (induced); PPP2R5B (induced) | note: PPP2R2R5B phosphorylation by CLK2 is required for the PPP2CA-AKT complex;   induces AKT dephosphorylation | PMID 21329884
- S46 phosphorylation: ARPRRSHsSSQFRYQ | function: molecular association, regulation; phosphorylation | protein binding: PPP2CA (induced); PPP2R5B (induced) | note: PPP2R2R5B phosphorylation by CLK2 is required for the PPP2CA-AKT complex;   induces AKT dephosphorylation | PMID 21329884
- S47 phosphorylation: RPRRSHSsSQFRYQS | function: molecular association, regulation; phosphorylation | protein binding: PPP2CA (induced); PPP2R5B (induced) | note: PPP2R2R5B phosphorylation by CLK2 is required for the PPP2CA-AKT complex;   induces AKT dephosphorylation | PMID 21329884
- S48 phosphorylation: PRRSHSSsQFRYQSN | function: molecular association, regulation; phosphorylation | protein binding: PPP2CA (induced); PPP2R5B (induced) | note: PPP2R2R5B phosphorylation by CLK2 is required for the PPP2CA-AKT complex;   induces AKT dephosphorylation | PMID 21329884
